Text mining of the figure suggests these Homo sapiens genes: CMA1, SLC16A1, MCAT, MCTS1, PRKDC, HCA1, HCAR1, MAGEE1, SLC16A4, SLC16A3

Caption: Illustration of hypothetic role of lactate in anti-lentiviral protection of female genital tract. Under normal conditions symbiotic microbiota produce L-/D-lactate and butyrate which can be imported by cervical epithelial cells through MCT1-4 transporters. In the nuclear compartment, lactate and butyrate inhibit histone deacetylases (HDACs), thus, promotes histones acetylation by histone acetylases (HACs). Acetylated histones induce chromatin relaxation and recruitment of DNA-PKcs to nucleus (1 pathway). Cervical epithelial cells bear HCA1, a specific receptor for lactate. Lactobacilli sp. derived lactate stimulates surface HCA1, induce cAMP signaling and cAMP/EPAC/PKA-dependent shuttling of DNA-PKcs to nuclear compartment (2 pathway). Excessive nuclear localization of DNA-PKcs protects cells from lentiviral (e.g., HIV-1) transduction. Cervicovaginal microbiota dysbiosis accounts for lactate shortage and insufficient anti-lentiviral protection of first-line defense epithelial cells.
Paper: Lactate Suppresses Retroviral Transduction in Cervical Epithelial Cells through DNA-PKcs Modulation. Waldemar Wagner, et al. Int J Mol Sci. 2021 Dec;22(24):13194. PMC8708659, F7
Pathway figure: Lactate Suppresses Retroviral Transduction in Cervical Epithelial Cells through DNA-PKcs Modulation
